Cdk2 (MGI:MGI:104772)
GO-CAM causal activity model. Organism: Mus musculus.

Annotated activities:
- Cdk2 has cyclin binding; input Ccne1 [PMID 11981756]
- Cdk2 has cyclin binding; input Ccna2 [PMID 11981756]
- Cdk2 has cyclin-dependent protein serine/threonine kinase activity [PMID 12970760]
- Cdk2 has kinase activity [PMID 12124778]
- Cdk2 acts causally upstream of or within positive regulation of DNA-templated transcription [PMID 16137671]
- Cdk2 acts causally upstream of or within G1/S transition of mitotic cell cycle [PMID 12970171]
- Cdk2 acts causally upstream of or within protein phosphorylation [PMID 12124778]
- Cdk2 acts causally upstream of or within potassium ion transport [PMID 16393152]
- Cdk2 acts causally upstream of or within negative regulation of transcription by RNA polymerase II [PMID 7797074]
- Cdk2 acts causally upstream of or within positive regulation of DNA-templated DNA replication initiation [PMID 20215406]
- Cdk2 has protein binding; input Pcna [PMID 12970760]
- Cdk2 has protein binding; occurs in cellular_component; occurs in testis [PMID 28031483]
- Cdk2 has protein binding; input Ccne1 [PMID 12970760]
- Cdk2 has protein binding; input Cdkn1b [PMID 8033213]
- Cdk2 has protein binding; input Cdkn1a [PMID 12970760]
- Cdk2 has protein kinase activity [PMID 21508411, PMID 28031483]
Other statements:
- Cdk2 (located in X chromosome (part of spermatocyte; part of testis)) [PMID 17784788]
- Cdk2 (located in XY body (part of testis)) [PMID 28031483]
- Cdk2 (located in Y chromosome (part of testis; part of spermatocyte)) [PMID 17784788]
- Cdk2 (located in chromosome, telomeric region (part of spermatocyte)) [PMID 30718482]
- Cdk2 (located in chromosome, telomeric region (part of spermatocyte; existence starts and ends during leptotene)) [PMID 28031483]
- Cdk2 (located in chromosome, telomeric region (part of spermatocyte; part of testis)) [PMID 17784788]
- Cdk2 (located in chromosome, telomeric region (part of testis)) [PMID 28031483]
- Cdk2 (located in condensed chromosome (part of testis; part of spermatocyte)) [PMID 17784788]
- Cdk2 (located in nuclear envelope (part of spermatocyte; existence starts and ends during meiotic prophase I)) [PMID 28031483]
- Cdk2 (located in nucleus (part of spermatocyte)) [PMID 24891606]
- Cdk2 (part of cyclin A1-CDK2 complex) [PMID 7739547]
- Cdk2 (part of cyclin A2-CDK2 complex) [PMID 7739547]
- Cdk2 (part of cyclin E1-CDK2 complex) [PMID 7739547]
- Cdk2 (part of cyclin E2-CDK2 complex) [PMID 7739547]
- Cdk2 (part of cyclin-dependent protein kinase holoenzyme complex) [PMID 12970760]
- Cdk2 (part of transcription regulator complex) [PMID 10082561]